Organism: Homo sapiens
Modification: phosphorylation

Substrates and sites (the sources may list a subunit or partner of the modifying enzyme):
EIF4E: Ser209 [HPRD, KEA, PhosphoSite, REACH, RLIMS-P, SIGNOR, Sparser, phosphoELM; PMID 9155017, 9878069, 11463832, 11723111, 12897141, 7782323, 8662663, 95301551, 11007962, 15350534, 15851026, 16540463, 17724079, 19694499, 20299272, 20374746, 21949767, 22392765, 23359369, 23550651, 24504069, 24551240, 25004955, 25193863, 25403230, 26097864, 26945967, 27050281, 30211342, 32924027, 9561852]; Ser240 [HPRD, PhosphoSite, phosphoELM]
HNRNPA1: Ser192 [PhosphoSite, phosphoELM]; Ser362 [HPRD, PhosphoSite, phosphoELM]; Ser363 [HPRD, PhosphoSite, phosphoELM]; Ser364 [HPRD, PhosphoSite, phosphoELM]
PLA2G4A: Ser727 [HPRD, KEA, PhosphoSite, REACH, SIGNOR, Sparser, phosphoELM; PMID 10978317, 16964243, 18212344, 18669648, 19664994, 20068231, 8636128, 9468497, 24705157, 32340135]
PNPLA8: Ser511 [PhosphoSite, SIGNOR; PMID 23258543]
SFPQ: Ser8 [PhosphoSite]; Ser283 [HPRD, PhosphoSite, REACH, phosphoELM; PMID 27084935]
SPRY2: Ser112 [PhosphoSite, Reactome, SIGNOR; PMID 19864419]; Ser121 [PhosphoSite, REACH, RLIMS-P, Reactome, SIGNOR; PMID 16479008, 19864419, 32340135]

Enzyme: MKNK1
Protein name: MAP kinase-interacting serine/threonine-protein kinase 1